Olfr430 (MGI:MGI:3030264)
GO-CAM causal activity model. Organism: Mus musculus.

Annotated activities:
- Or6n2 acts causally upstream of or within sensory perception of smell [sequence alignment: PMID 14611657]
- Or6n2 acts causally upstream of or within G protein-coupled receptor signaling pathway [sequence alignment: PMID 14611657]
- Or6n2 has olfactory receptor activity [sequence alignment: PMID 14611657]
Other statements:
- Or6n2 (located in membrane) [sequence alignment: PMID 14611657]